Relations of Homo sapiens L3MBTL2 in PhosphoSitePlus, through Pathway Commons

L3MBTL2 has its phosphorylation controlled by ATM [PMID 29581593].